EC 4.6.1.26: uridylate cyclase

Reaction catalysed:
- UTP = 3',5'-cyclic UMP + diphosphate
Comments:
- The enzyme, found in bacteria and archaea, forms cUMP, which functions as a second messenger in bacterial immunity against viruses.
- The enzyme is synthesized following phage infection and activates immune effectors that execute an antiviral response.
Class: Lyases (EC 4.-.-.-) > Phosphorus-oxygen lyases (EC 4.6.-.-) > Phosphorus-oxygen lyases (EC 4.6.1.-)
Rhea reactions: UTP = 3',5'-cyclic UMP + diphosphate (RHEA:69603)
Cofactors recorded on its proteins: Mn(2+) (8), a divalent metal cation (1)

Swiss-Prot proteins (9 in 9 organisms):
- Burkholderia cepacia (Pseudomonas cepacia): pycC (A0A0J5ZXG5)
- Gulbenkiania mobilis: pycC (P0DV42)
- Micromonospora echinofusca: pycC (A0A1C5G2V9)
- Propioniciclava tarda: pycC (A0A4V2JTK3)
- Pseudomonas aeruginosa: pycC (P0DV40)
- Rhizobium sp. (strain PP-F2F-G36): pycC (A0A4R2TZQ0)
- Rhodovulum sp. (strain MB263): pycC (A0A1V0HUX5)
- Treponema porcinum: pycC (A0A1T4LJ54)
- Xanthomonas perforans: pycC (P0DV28)
